Parageobacillus thermoglucosidasius NCIMB 11955 genome-scale model (BioModels BIOMD0000001084): 00310 - Lysine degradation
Organism: Parageobacillus thermoglucosidasius
31 reactions and 26 genes.

- H2O + NAD+ + Acetaldehyde → Acetate + NADH + 2 H+ in the cytosol. Acetaldehyde:NAD+ oxidoreductase (EC 1.2.1.3), encoded by RTMO02613 or RTMO03923 or RTMO02577 or RTMO02625 or RTMO03151 or RTMO00551 or RTMO01884. Rhea 25294; KEGG R00710; MetaNetX MNXR95749.
- CoA + 2-Methylacetoacetyl-CoA → Acetyl-CoA + Propanoyl-CoA in the cytosol. acetyl-CoA:propanoyl-CoA 2-C-acetyltransferase (EC 2.3.1.9, 2.3.1.16), encoded by RTMO00176 or RTMO02611 or RTMO02305 or RTMO03780 or RTMO01628. Rhea 30719; KEGG R00927; MetaNetX MNXR95195.
- 2 Acetyl-CoA + H+ ⇌ CoA + Acetoacetyl-CoA in the cytosol. Acetyl-CoA:acetyl-CoA C-acetyltransferase (EC 2.3.1.9), encoded by RTMO01628 or RTMO00176. Rhea 21036; KEGG R00238; MetaNetX MNXR95194.
- NAD+ + (S)-3-Hydroxybutanoyl-CoA ⇌ Acetoacetyl-CoA + NADH + H+ in the cytosol. (S)-3-Hydroxybutanoyl-CoA:NAD+ oxidoreductase (EC 1.1.1.35), encoded by RTMO02306. Rhea 30799; KEGG R01975; MetaNetX MNXR100541.
- Butanoyl-CoA + Acetyl-CoA ⇌ CoA + 3-Oxohexanoyl-CoA in the cytosol. butanoyl-CoA:acetyl-CoA C-butanoyltransferase (EC 2.3.1.9, 2.3.1.16), encoded by RTMO02611 or RTMO00176 or RTMO02305 or RTMO01628 or RTMO03780. Rhea 31111; KEGG R01177; MetaNetX MNXR95196.
- (S)-Hydroxyhexanoyl-CoA + NAD+ ⇌ 3-Oxohexanoyl-CoA + NADH + H+ in the cytosol. (S)-hydroxyhexanoyl-CoA:NAD+ oxidoreductase (EC 1.1.1.35, 1.1.1.211), encoded by RTMO02306. Rhea 31143; KEGG R04748; MetaNetX MNXR100543.
- D-Alanine + 2-Oxoglutarate → D-Glutamate + Pyruvate in the cytosol. D-Alanine:2-oxoglutarate aminotransferase (EC 2.6.1.21), encoded by RTMO04036 or RTMO01867. Rhea 15869; KEGG R01148; MetaNetX MNXR95696.
- D-Phenylalanine + 2-Oxoglutarate ⇌ Phenylpyruvate + D-Glutamate in the cytosol. D-Phenylalanine:2-oxoglutarate aminotransferase (EC 2.6.1.21), encoded by RTMO04036 or RTMO01867. KEGG R01582; MetaNetX MNXR143467.
- H2O + NAD+ + D-Glyceraldehyde ⇌ D-Glycerate + NADH + 2 H+ in the cytosol. D-Glyceraldehyde:NAD+ oxidoreductase (EC 1.2.1.3), encoded by RTMO02625 or RTMO02613 or RTMO01884 or RTMO03151 or RTMO00551 or RTMO03923 or RTMO02577. Rhea 30783; KEGG R01752; MetaNetX MNXR100310.
- H2O + 4-Aminobutanal + NADP+ → 4-Aminobutanoate + NADPH + 2 H+ in the cytosol. 4-Aminobutyraldehyde:NAD+ oxidoreductase (EC 1.2.1.3), encoded by RTMO03923 or RTMO02577 or RTMO02613 or RTMO03151 or RTMO02625 or RTMO01884 or RTMO00551. Rhea 30803; KEGG R01986; MetaNetX MNXR94991.
- H2O + NAD+ + 4-Aminobutanal → 4-Aminobutanoate + NADH + 2 H+ in the cytosol. 4-aminobutyraldehyde:NAD+ oxidoreductase (EC 1.2.1.19, 1.2.1.3, 1.2.1.-), encoded by RTMO02577 or RTMO03535 or RTMO02613 or RTMO03923 or RTMO01884 or RTMO02625 or RTMO03151 or RTMO01301 or RTMO00551. Rhea 19105; KEGG R02549; MetaNetX MNXR95191.
- Dihydrolipoylprotein + NAD+ → Lipoylprotein + NADH + H+ in the cytosol. dihydrolipoylprotein:NAD+ oxidoreductase (EC 1.8.1.4), encoded by RTMO00135 or RTMO01152 or RTMO00827. Rhea 15045; KEGG R03815; MetaNetX MNXR100069.
- H2O + (S)-Methylmalonate semialdehyde + NAD+ → Methylmalonate + NADH + H+ in the cytosol. (S)-Methylmalonate semialdehyde:NAD+ oxidoreductase (EC 1.2.1.3), encoded by RTMO03151 or RTMO00551 or RTMO03923 or RTMO02577 or RTMO02625 or RTMO02613 or RTMO01884. Rhea 31043; KEGG R03869; MetaNetX MNXR95762.
- (S)-3-Hydroxydodecanoyl-CoA ⇌ H2O + 2-trans-Dodecenoyl-CoA in the cytosol. (S)-3-Hydroxydodecanoyl-CoA hydro-lyase (EC 4.2.1.17, 4.2.1.74), encoded by RTMO02614 or RTMO02615 or RTMO02306 or RTMO01440. Rhea 31075; KEGG R04170; MetaNetX MNXR97890.
- (2S,3S)-3-Hydroxy-2-methylbutanoyl-CoA → H2O + 2-Methylbut-2-enoyl-CoA in the cytosol. (2S,3S)-3-Hydroxy-2-methylbutanoyl-CoA hydro-liase (EC 4.2.1.17), encoded by RTMO02614 or RTMO02615 or RTMO02306 or RTMO01440. Rhea 31119; KEGG R04204; MetaNetX MNXR97894.
- (S)-3-Hydroxyhexadecanoyl-CoA + NAD+ ⇌ 3-Oxopalmitoyl-CoA + NADH + H+ in the cytosol. (S)-3-Hydroxyhexadecanoyl-CoA:NAD+ oxidoreductase (EC 1.1.1.35, 1.1.1.211), encoded by RTMO02306. Rhea 31159; KEGG R04737; MetaNetX MNXR100548.
- (S)-3-Hydroxyhexadecanoyl-CoA ⇌ H2O + trans-Hexadec-2-enoyl-CoA in the cytosol. (S)-3-Hydroxyhexadecanoyl-CoA hydro-lyase (EC 4.2.1.17, 4.2.1.74), encoded by RTMO01440 or RTMO02306 or RTMO02614 or RTMO02615. Rhea 31163; KEGG R04738; MetaNetX MNXR97892.
- (S)-3-Hydroxytetradecanoyl-CoA + NAD+ ⇌ 3-Oxotetradecanoyl-CoA + NADH + H+ in the cytosol. (S)-3-Hydroxytetradecanoyl-CoA:NAD+ oxidoreductase (EC 1.1.1.35, 1.1.1.211), encoded by RTMO02306. Rhea 31167; KEGG R04739; MetaNetX MNXR100547.
- (S)-3-Hydroxytetradecanoyl-CoA ⇌ H2O + trans-Tetradec-2-enoyl-CoA in the cytosol. (S)-3-Hydroxytetradecanoyl-CoA hydro-lyase (EC 4.2.1.17, 4.2.1.74), encoded by RTMO02614 or RTMO01440 or RTMO02306 or RTMO02615. Rhea 31171; KEGG R04740; MetaNetX MNXR97891.
- (S)-3-Hydroxydodecanoyl-CoA + NAD+ ⇌ 3-Oxododecanoyl-CoA + NADH + H+ in the cytosol. (S)-3-hydroxydodecanoyl-CoA:NAD+ oxidoreductase (EC 1.1.1.35, 1.1.1.211), encoded by RTMO02306. Rhea 31179; KEGG R04741; MetaNetX MNXR100546.
- (S)-Hydroxydecanoyl-CoA + NAD+ ⇌ 3-Oxodecanoyl-CoA + NADH + H+ in the cytosol. (S)-hydroxydecanoyl-CoA:NAD+ oxidoreductase (EC 1.1.1.35, 1.1.1.211), encoded by RTMO02306. Rhea 31187; KEGG R04743; MetaNetX MNXR100545.
- (S)-Hydroxydecanoyl-CoA + 3 H+ ⇌ trans-Dec-2-enoyl-CoA + H2O in the cytosol. (S)-Hydroxydecanoyl-CoA hydro-lyase (EC 4.2.1.17, 4.2.1.74), encoded by RTMO02306 or RTMO01440 or RTMO02614 or RTMO02615. Rhea 31191; KEGG R04744; MetaNetX MNXR97889.
- (S)-Hydroxyoctanoyl-CoA + NAD+ ⇌ 3-Oxooctanoyl-CoA + NADH + H+ in the cytosol. (S)-hydroxyoctanoyl-CoA:NAD+ oxidoreductase (EC 1.1.1.35, 1.1.1.211), encoded by RTMO02306. Rhea 31195; KEGG R04745; MetaNetX MNXR100544.
- (S)-Hydroxyoctanoyl-CoA ⇌ H2O + trans-Oct-2-enoyl-CoA in the cytosol. (S)-Hydroxyoctanoyl-CoA hydro-lyase (EC 4.2.1.17, 4.2.1.74), encoded by RTMO02614 or RTMO02306 or RTMO02615 or RTMO01440. Rhea 31199; KEGG R04746; MetaNetX MNXR97888.
- (S)-Hydroxyhexanoyl-CoA ⇌ H2O + trans-Hex-2-enoyl-CoA in the cytosol. (S)-Hydroxyhexanoyl-CoA hydro-lyase (EC 4.2.1.17, 4.2.1.74), encoded by RTMO01440 or RTMO02614 or RTMO02306 or RTMO02615. Rhea 30547; KEGG R04749; MetaNetX MNXR97886.
- (S)-3-Hydroxybutanoyl-CoA ⇌ H2O + Crotonoyl-CoA in the cytosol. (S)-3-hydroxybutanoyl-CoA hydro-lyase (EC 4.2.1.17), encoded by RTMO05997. KEGG R03026.
- H2O + Crotonoyl-CoA + 3 H+ → 3-Hydroxybutanoyl-CoA in the cytosol. enoyl-CoA hydratase (EC 4.2.1.17), encoded by RTMO02614 or RTMO01440 or RTMO02615 or RTMO02306. KEGG R05595; MetaNetX MNXR109706.
- 2-Oxoglutarate + Thiamine diphosphate + H+ → 3-Carboxy-1-hydroxypropyl-ThPP + CO2 in the cytosol. oxoglutarate dehydrogenase (succinyl-transferring) (EC 1.2.4.2), encoded by RTMO00874. KEGG R00621; MetaNetX MNXR105310.
- Enzyme N6-(lipoyl)lysine + 3-Carboxy-1-hydroxypropyl-ThPP + H+ ⇌ S-Succinyldihydrolipoamide-E + Thiamine diphosphate in the cytosol. oxoglutarate dehydrogenase (succinyl-transferring) (EC 1.2.4.2), encoded by RTMO00874. KEGG R03316; MetaNetX MNXR108089.
- S-Succinyldihydrolipoamide-E + CoA ⇌ Dihydrolipoamide-E + Succinyl-CoA + H+ in the cytosol. succinyl-CoA:enzyme N6-(dihydrolipoyl)lysine S-succinyltransferase (EC 2.3.1.61), encoded by RTMO00873. Rhea 15213; KEGG R02570; MetaNetX MNXR107585.
- Dihydrolipoamide-E + NAD+ ⇌ Enzyme N6-(lipoyl)lysine + NADH + H+ in the cytosol. enzyme N6-(dihydrolipoyl)lysine:NAD+ oxidoreductase (EC 1.8.1.4), encoded by RTMO00135 or RTMO00827 or RTMO01152. Rhea 15045; KEGG R07618; MetaNetX MNXR111220.